# LILRA1
Organism: Homo sapiens
Protein name: Leukocyte immunoglobulin-like receptor subfamily A member 1

Ligands in cell-cell communication lists:
- HLA-C (HLA class I histocompatibility antigen, C alpha chain): listed by CellTalkDB, Cellinker (via LIANA), ConnectomeDB2025, LIANA consensus; PMID 21270408
- FSTL5 (Follistatin-related protein 5): listed by Cellinker (via LIANA), LIANA consensus, NicheNet v2
- IL23A (Interleukin-23 subunit alpha): listed by Cellinker (via LIANA), LIANA consensus, NicheNet v2
- BTNL8 (Butyrophilin-like protein 8): listed by Cellinker (via LIANA), NicheNet v2
- HLA-A (HLA class I histocompatibility antigen, A alpha chain): listed by CellTalkDB, LIANA consensus; PMID 21559424
- HLA-B (HLA class I histocompatibility antigen, B alpha chain): listed by CellTalkDB, LIANA consensus; PMID 19230061
- CD300LB (CMRF35-like molecule 7): listed by Cellinker (via LIANA)
- KIR3DL2 (Killer cell immunoglobulin-like receptor 3DL2): listed by Cellinker (via LIANA)
- MOG (Myelin-oligodendrocyte glycoprotein): listed by Cellinker (via LIANA)
- NETO2 (Neuropilin and tolloid-like protein 2): listed by NicheNet v2
- PILRA (Paired immunoglobulin-like type 2 receptor alpha): listed by Cellinker (via LIANA)
- TNFRSF12A (Tumor necrosis factor receptor superfamily member 12A): listed by Cellinker (via LIANA)